Relations of Homo sapiens SNAR-F in Comparative Toxicogenomics Database, through Pathway Commons

SNAR-F is affected by Nicotine [PMID 28065790]; benzo[a]pyrene [PMID 27901495]; glycerol [PMID 28065790]; propane-1,2-diol [PMID 28065790]; rotenone [PMID 29955902]; silicon dioxide [PMID 34973136]; valproic acid [PMID 29154799].